9,10-dihydro-2,5-dimethoxyphenanthrene-1,7-diol
Homo sapiens, Comparative Toxicogenomics Database, MeSH C550091

Interactions in context:
- 9,10-dihydro-2,5-dimethoxyphenanthrene-1,7-diol inhibits the reaction [lipopolysaccharide, E coli O55-B5 results in increased expression of CXCL8 mRNA] (PMID 20590609)
- 9,10-dihydro-2,5-dimethoxyphenanthrene-1,7-diol inhibits the reaction [lipopolysaccharide, E coli O55-B5 results in increased expression of CXCL8 protein] (PMID 20590609)
- 9,10-dihydro-2,5-dimethoxyphenanthrene-1,7-diol inhibits the reaction [lipopolysaccharide, E coli O55-B5 results in increased expression of ICAM1 mRNA] (PMID 20590609)
- 9,10-dihydro-2,5-dimethoxyphenanthrene-1,7-diol inhibits the reaction [lipopolysaccharide, E coli O55-B5 results in increased expression of IKBKG protein] (PMID 20590609)
- 9,10-dihydro-2,5-dimethoxyphenanthrene-1,7-diol inhibits the reaction [lipopolysaccharide, E coli O55-B5 results in increased expression of IL1B mRNA] (PMID 20590609)
- 9,10-dihydro-2,5-dimethoxyphenanthrene-1,7-diol inhibits the reaction [lipopolysaccharide, E coli O55-B5 results in increased expression of IL1B protein] (PMID 20590609)
- 9,10-dihydro-2,5-dimethoxyphenanthrene-1,7-diol inhibits the reaction [lipopolysaccharide, E coli O55-B5 results in increased expression of IRAK1 mRNA] (PMID 20590609)
- 9,10-dihydro-2,5-dimethoxyphenanthrene-1,7-diol inhibits the reaction [lipopolysaccharide, E coli O55-B5 results in increased expression of MYD88 mRNA] (PMID 20590609)
- 9,10-dihydro-2,5-dimethoxyphenanthrene-1,7-diol inhibits the reaction [lipopolysaccharide, E coli O55-B5 results in increased expression of MYD88 protein] (PMID 20590609)
- 9,10-dihydro-2,5-dimethoxyphenanthrene-1,7-diol inhibits the reaction [lipopolysaccharide, E coli O55-B5 results in increased degradation of NFKBIA protein] (PMID 20590609)
- 9,10-dihydro-2,5-dimethoxyphenanthrene-1,7-diol inhibits the reaction [lipopolysaccharide, E coli O55-B5 results in increased expression of PTGS2 mRNA] (PMID 20590609)
- 9,10-dihydro-2,5-dimethoxyphenanthrene-1,7-diol inhibits the reaction [lipopolysaccharide, E coli O55-B5 results in increased expression of PTGS2 protein] (PMID 20590609)
- 9,10-dihydro-2,5-dimethoxyphenanthrene-1,7-diol inhibits the reaction [lipopolysaccharide, E coli O55-B5 affects the localization of RELA protein] (PMID 20590609)
- 9,10-dihydro-2,5-dimethoxyphenanthrene-1,7-diol inhibits the reaction [lipopolysaccharide, E coli O55-B5 results in increased phosphorylation of RELA protein] (PMID 20590609)
- 9,10-dihydro-2,5-dimethoxyphenanthrene-1,7-diol inhibits the reaction [lipopolysaccharide, E coli O55-B5 results in increased expression of TIRAP mRNA] (PMID 20590609)
- 9,10-dihydro-2,5-dimethoxyphenanthrene-1,7-diol inhibits the reaction [lipopolysaccharide, E coli O55-B5 results in increased expression of TIRAP protein] (PMID 20590609)
- 9,10-dihydro-2,5-dimethoxyphenanthrene-1,7-diol inhibits the reaction [lipopolysaccharide, E coli O55-B5 results in increased activity of TLR4 protein] (PMID 20590609)
- 9,10-dihydro-2,5-dimethoxyphenanthrene-1,7-diol inhibits the reaction [TLR4 protein results in increased secretion of TNF protein] (PMID 20590609)
- 9,10-dihydro-2,5-dimethoxyphenanthrene-1,7-diol inhibits the reaction [lipopolysaccharide, E coli O55-B5 results in increased expression of TNF mRNA] (PMID 20590609)
- 9,10-dihydro-2,5-dimethoxyphenanthrene-1,7-diol inhibits the reaction [lipopolysaccharide, E coli O55-B5 results in increased secretion of TNF protein] (PMID 20590609)
